Social behavior enabled by brsk2a and brsk2b Drer
GO-CAM causal activity model. Organism: Danio rerio.
Gene products: brsk2a, brsk2b

Activities:
1. activity of brsk2a [PMID 38003696]
   is causally upstream of or within swimming behavior [PMID 38003696]

2. activity of brsk2a [PMID 38003696]
   is causally upstream of or within social behavior [PMID 38003696]

3. activity of brsk2a [PMID 38003696]
   is causally upstream of or within thigmotaxis [PMID 38003696]

4. activity of brsk2b [PMID 38003696]
   is causally upstream of or within swimming behavior [PMID 38003696]

5. activity of brsk2b [PMID 38003696]
   is causally upstream of or within social behavior [PMID 38003696]

6. activity of brsk2b [PMID 38003696]
   is causally upstream of or within thigmotaxis [PMID 38003696]